Transcription factor: ESRRG (estrogen related receptor gamma)
Organism: Homo sapiens
Source: CollecTRI
Content: signed transcription factor to target gene interactions collected from curated and text-mined resources

Activated targets (11):
- CDKN1A (cyclin dependent kinase inhibitor 1A): ExTRI, NTNU curated; PMID 23977052
- DNMT1 (DNA methyltransferase 1): ExTRI, NTNU curated; PMID 21459093
- ESRRA (estrogen related receptor alpha): ExTRI, GEREDB, NTNU curated; PMID 15821111, 17157980
- hsa-miR-127-3p: ExTRI, GEREDB; PMID 18776219, 19946636
- hsa-miR-433-3p: ExTRI, GEREDB; PMID 18776219, 19946636
- NR0B1 (nuclear receptor subfamily 0 group B member 1): ExTRI, TRRUST; PMID 16314306
- NR0B2 (nuclear receptor subfamily 0 group B member 2): ExTRI, GEREDB; PMID 11705994, 14627819
- PDK4 (pyruvate dehydrogenase kinase 4): ExTRI, GEREDB, NTNU curated; PMID 17079227, 19690166, 23050013
- PLK2 (polo like kinase 2): ExTRI, NTNU curated; PMID 17706602
- PPARGC1A (PPARG coactivator 1 alpha): ExTRI, NTNU curated; PMID 16213225
- YY1 (YY1 transcription factor): ExTRI, NTNU curated; PMID 19721712

Repressed targets (3):
- WDR5 (WD repeat domain 5): GEREDB; PMID 19324883
- BGLAP (bone gamma-carboxyglutamate protein): ExTRI, GEREDB, NTNU curated; PMID 19324883
- IBSP (integrin binding sialoprotein): ExTRI, GEREDB, NTNU curated; PMID 19324883

Targets with no sign in the literature, counted as activated by default (15):
- GATA4 (GATA binding protein 4): ExTRI; PMID 24083978
- PCK1 (phosphoenolpyruvate carboxykinase 1): ExTRI; PMID 22549789
- CDKN1B (cyclin dependent kinase inhibitor 1B): ExTRI; PMID 17510420, 23977052
- ESRRG (estrogen related receptor gamma): ExTRI; PMID 15821111, 21757507, 21911493, 23977052, 24466039
- CREBZF (CREB/ATF bZIP transcription factor): ExTRI; PMID 19690166
- NRIP1 (nuclear receptor interacting protein 1): ExTRI; PMID 14645497, 16439465
- CRP (C-reactive protein): ExTRI; PMID 24466039
- CYP19A1 (cytochrome P450 family 19 subfamily A member 1): ExTRI; PMID 21757507
- PPARGC1B (PPARG coactivator 1 beta): ExTRI; PMID 19690166
- ATF6 (activating transcription factor 6): ExTRI, NTNU curated; PMID 23716639
- CREB3L3 (cAMP responsive element binding protein 3 like 3): ExTRI; PMID 24466039
- SPP1 (secreted phosphoprotein 1): ExTRI; PMID 23633411
- DNASE1 (deoxyribonuclease 1): ExTRI; PMID 16916954
- MIR206 (microRNA 206): ExTRI, NTNU curated; PMID 19721712
- ACADM (acyl-CoA dehydrogenase medium chain): ExTRI; PMID 12181319
